One subsystem of yeast-GEM, a genome-scale metabolic model of Saccharomyces cerevisiae S288C, version 9.1.1: 30 reactions and 30 genes.

1. 5'-methylthioadenosine phosphorylase, EC 2.4.2.28
   5'-S-methyl-5'-thioadenosine + phosphate → adenine + S-methyl-5-thio-alpha-D-ribose 1-phosphate  (cytoplasm)
   Genes: MEU1
   Evidence: PMID 14506228

2. 5-methylthioribose-1-phosphate isomerase
   S-methyl-5-thio-alpha-D-ribose 1-phosphate ⇌ S-methyl-5-thio-D-ribulose 1-phosphate  (cytoplasm)
   Genes: MRI1
   Evidence: PMID 14506228

3. 5-methylthio-5-deoxy-D-ribulose 1-phosphate dehydratase
   S-methyl-5-thio-D-ribulose 1-phosphate → 5-(methylsulfanyl)-2,3-dioxopentyl phosphate + H2O  (cytoplasm)
   Genes: MDE1
   Evidence: PMID 14506228
   Note: MetaNetX ID curated (PR #220)

4. 2,3-diketo-5-methylthio-1-phosphopentane degradation reaction, EC 1.13.11.54, 3.1.3.77
   5-(methylsulfanyl)-2,3-dioxopentyl phosphate + H2O + oxygen → 4-methylthio-2-oxobutanoate + formate + 2 H+ + phosphate  (cytoplasm)
   Genes: UTR4 and ADI1
   Evidence: PMID 14506228

5. 2-keto-4-methylthiobutyrate transamination
   4-methylthio-2-oxobutanoate + L-glutamate → 2-oxoglutarate + L-methionine  (cytoplasm)
   Genes: BAT1 or BAT2 or ARO8 or ARO9
   Evidence: PMID 14506228

6. 2-aminobutanoate:2-oxoglutarate aminotransferase, EC 2.6.1.42
   2-oxobutanoate + L-glutamate ⇌ 2-oxoglutarate + 2-aminobutanoate  (cytoplasm)
   Note: added after the Biolog update (PR #149); 2-aminobutanoate_N Source

7. methionine adenosyltransferase, EC 2.5.1.6
   ATP + H2O + L-methionine → diphosphate + phosphate + S-adenosyl-L-methionine  (cytoplasm)
   Genes: SAM2 or SAM1
   Evidence: PMID 194884

8. diphthine synthase, EC 2.1.1.314
   2-(3-amino-3-carboxypropyl)-L-histidine + S-adenosyl-L-methionine → 2-[3-carboxy-3-(methylammonio)propyl]-L-histidine + H+ + S-adenosyl-L-homocysteine  (cytoplasm)
   Genes: DPH5
   Evidence: PMID 1508200

9. adenosylhomocysteinase, EC 3.3.1.1
   H2O + S-adenosyl-L-homocysteine → adenosine + L-homocysteine  (cytoplasm)
   Genes: SAH1
   Evidence: PMID 15556636

10. 5-methyltetrahydropteroyltriglutamate-homocysteine S-methyltransferase, EC 2.1.1.14
   5-methyltetrahydropteroyltri-L-glutamic acid + L-homocysteine → L-methionine + tetrahydropteroyltri-L-glutamic acid  (cytoplasm)
   Genes: MET6
   Evidence: PMID 3542720

11. L-methionine:thioredoxin-disulfide S-oxidoreductase, EC 1.8.4.11
   H2O + L-methionine + TRX1 disulphide ⇌ H+ + TRX1 + L-methionine (S)-S-oxide  (cytoplasm)
   Genes: MXR1
   Note: added after new annotation (PR #142) | alternative MetaNetX ID MNXR139547 (PR #220) | model.S(601,3553) curated (PR #222)

12. L-methionine:oxidized-thioredoxin S-oxidoreductase, EC 1.8.4.14
   H2O + L-methionine + TRX1 disulphide ⇌ H+ + TRX1 + L-Methionine S-oxide  (cytoplasm)
   Genes: YKL069W
   Note: added after new annotation (PR #142) | model.S(601,3569) curated (PR #222)

13. N-Acyl-Aliphatic-L-Amino Acid Amidohydrolase, EC 3.5.1.14
   H2O + N(alpha)-acetyl-L-methionine ⇌ acetate + L-methionine  (cytoplasm)
   Note: added after the Biolog update (PR #149); N(alpha)-acetyl-L-methionine_S Source

14. homocysteine S-methyltransferase, EC 2.1.1.10
   L-homocysteine + S-adenosyl-L-methionine → H+ + L-methionine + S-adenosyl-L-homocysteine  (cytoplasm)
   Genes: MHT1 or SAM4
   Evidence: PMID 11013242

15. methionine synthase, EC 2.1.1.14
   5-methyltetrahydrofolate + L-homocysteine → L-methionine + THF  (cytoplasm)
   Genes: MET6
   Evidence: PMID 16083849
   Note: model.S(601,584) curated (PR #222)

16. O4-succinyl-L-homoserine:hydrogen sulfide S-(3-amino-3-carboxypropyl)transferase; O-succinyl-L-homoserine succinate-lyase (adding hydrogen sulfide), EC 2.5.1.-, 2.5.1.48
   hydrogen sulfide + O-succinyl-L-homoserine ⇌ L-homocysteine + succinate  (cytoplasm)
   Genes: STR2 or HSU1 or YML082W
   Note: added after the Biolog update (PR #149); rhea:27826;L-methionine_N Source

17. O3-acetyl-L-serine:hydrogen-sulfide 2-amino-2-carboxyethyltransferase; O3-acetyl-L-serine acetate-lyase (adding hydrogen sulfide), EC 2.5.1.47
   O-acetyl-L-serine + hydrogen sulfide ⇌ acetate + L-cysteine  (mitochondrion)
   Genes: MCY1
   Note: added after new annotation (PR #142)

18. O-Succinyl-L-homoserine succinate-lyase (deaminating; 2-oxobutanoate-forming), EC 2.5.1.48
   H2O + O-succinyl-L-homoserine → 2-oxobutanoate + ammonium + H+ + succinate  (cytoplasm)
   Genes: HSU1 or YML082W
   Note: added after new annotation (PR #142) | rxnDirection curated (PR #227)

19. 3-Sulfino-L-alanine 4-carboxy-lyase, EC 3.13.1.-
   H2O + 3-sulfino-L-alanine → H+ + L-alanine + sulphite  (cytoplasm)
   Note: added after the Biolog update (PR #149); rhea:28278;3-sulfino-L-alanine_S Source | model.S(601,3735) curated (PR #222)

20. Amino-Acid N-Acetyltransferase
   CoA + H+ + N-acetyl-L-cysteine ⇌ acetyl-CoA + L-cysteine  (cytoplasm)
   Note: added after the Biolog update (PR #149); bigg:RE2223M;N-acetyl-L-cysteine_S Source

21. homoserine O-trans-acetylase, EC 2.3.1.31
   acetyl-CoA + L-homoserine → CoA + O-acetyl-L-homoserine  (cytoplasm)
   Genes: MET2
   Evidence: PMID 16232856

22. cystathionine gamma-synthase, EC 2.5.1.48
   L-cysteine + O-acetyl-L-homoserine → acetate + H+ + L-cystathionine  (cytoplasm)
   Genes: STR2
   Evidence: PMID 10821189

23. cystathionine b-lyase, EC 4.4.1.8
   H2O + L-cystathionine → ammonium + L-homocysteine + pyruvate  (cytoplasm)
   Genes: IRC7 or STR3
   Evidence: PMID 10922376

24. cystathionine g-lyase, EC 4.4.1.1
   H2O + L-cystathionine → 2-oxobutanoate + ammonium + L-cysteine  (cytoplasm)
   Genes: CYS3
   Evidence: PMID 1577698

25. O-succinylhomoserine lyase (L-cysteine), EC 4.4.1.1
   L-cysteine + O-succinyl-L-homoserine → H+ + L-cystathionine + succinate  (cytoplasm)
   Genes: HSU1 or YML082W or CYS3
   Evidence: PMID 8511969

26. O-acetylhomoserine (thiol)-lyase, EC 2.5.1.47, 2.5.1.49
   methanethiol + O-acetyl-L-homoserine → acetate + H+ + L-methionine  (cytoplasm)
   Genes: MET17
   Evidence: PMID 15042590

27. O-acetylhomoserine (thiol)-lyase, EC 2.5.1.47, 2.5.1.49
   hydrogen sulfide + O-acetyl-L-homoserine → acetate + L-homocysteine  (cytoplasm)
   Genes: MET17
   Evidence: PMID 15042590
   Note: model.S(601,655) curated (PR #222)

28. serine O-acetyltransferase
   acetyl-CoA + L-serine → CoA + O-acetyl-L-serine  (cytoplasm)
   Genes: ARD1 and NAT1 and NAT5
   Evidence: PMID 8335636

29. cysteine synthase, EC 2.5.1.47, 2.5.1.49
   hydrogen sulfide + O-acetyl-L-serine → acetate + L-cysteine  (cytoplasm)
   Genes: MET17
   Evidence: PMID 21623372, 7765825
   Note: Regulatory role only Closed in the default model.

30. L-cysteate bisulfite-lyase (deaminating), EC 4.4.1.25
   H2O + L-cysteate → ammonium + H+ + pyruvate + sulphite  (cytoplasm)
   Note: added after the Biolog update (PR #149); rhea:13441;L-cysteate_S Source | model.S(601,3772) curated (PR #222)

Subsystem: Cysteine and methionine metabolism